Putative acid--amine ligase YjfC (yjfC, b4186, UniProt P33222)

Organism: Escherichia coli K-12 MG1655
EC: 6.3.1.-
General function: metal ion binding
Specific function: May be a ligase forming an amide bond. Shows ATPase activity. Despite its similarity to the C-terminal synthetase domain of Gss, is not a glutathionylspermidine (Gsp) synthetase. Cannot synthesize Gsp, glutathione (GSH), or GSH intermediates, from GSH and spermidine, cysteine and glutamate, gamma-glutamylcysteine and spermidine, and gamma-glutamylcysteine and glycine. Does not bind to Gsp.

Gene Ontology
Function: ATP binding; ligase activity; metal ion binding